Alanine and Aspartate Metabolism in Escherichia coli UMNK88
Subsystem of iUMNK88_1353, a genome-scale metabolic model of Escherichia coli UMNK88. It holds 10 reactions and 12 genes.

1. Alanine racemase (ALAR), EC 5.1.1.1
   L-Alanine <-> D-Alanine  (cytosol)
   Genes: alr or alr

2. D-Amino acid dehydrogenase (DAAD), EC 1.4.99.1
   D-Alanine + FAD + H2O -> FADH2 + Ammonium + Pyruvate  (cytosol)
   Genes: UMNK88_1502

3. L-alanine transaminase (ALATA_L), EC 2.6.1.2
   2-Oxoglutarate + L-Alanine <-> L-Glutamate + Pyruvate  (cytosol)
   Genes: UMNK88_2840 or UMNK88_2978

4. Aspartate transaminase (ASPTA), EC 2.6.1.1
   2-Oxoglutarate + L-Aspartate <-> L-Glutamate + Oxaloacetate  (cytosol)
   Genes: UMNK88_1081

5. L-asparaginase (ASNNpp), EC 3.5.1.38, 3.5.5.4, 3.5.1.1
   L-Asparagine + H2O -> L-Aspartate + Ammonium  (periplasm)
   Genes: UMNK88_3654

6. Valine-pyruvate aminotransferase (VPAMTr_copy2), EC 2.6.1.66
   3-Methyl-2-oxobutanoate + L-Alanine -> Pyruvate + L-Valine  (cytosol)
   Genes: UMNK88_4357

7. L-asparaginase (ASNN), EC 3.5.1.38, 3.5.5.4, 3.5.1.1
   L-Asparagine + H2O -> L-Aspartate + Ammonium  (cytosol)
   Genes: UMNK88_2232 or UMNK88_869

8. Asparagine synthase (glutamine-hydrolysing) (ASNS1), EC 6.3.5.4
   L-Aspartate + ATP + L-Glutamine + H2O -> AMP + L-Asparagine + L-Glutamate + H+ + Diphosphate  (cytosol)
   Genes: asnB

9. Asparagine synthetase (ASNS2), EC 6.3.1.1, 6.3.5.4
   L-Aspartate + ATP + Ammonium -> AMP + L-Asparagine + H+ + Diphosphate  (cytosol)
   Genes: asnA

10. L-aspartase (ASPT), EC 4.3.1.1
   L-Aspartate -> Fumarate + Ammonium  (cytosol)
   Genes: aspA

Genes: alr, UMNK88_2840, UMNK88_2978, UMNK88_2232, UMNK88_869, UMNK88_3654, asnB, asnA, aspA, UMNK88_1081, UMNK88_1502, UMNK88_4357